Signed pathway graph from Reactome. Organism: Homo sapiens.

- G-protein alpha (q): GTP activates or gives rise to (+) G-protein alpha (q):GDP; G-protein alpha (q):Trio family RhoGEFs
- 1-Phosphatidyl-D-myo-inositol 4,5-bisphosphate activates or gives rise to (+) 1,2-Diacylglycerol; IP3
- G-protein alpha (q):GRK2 is a complex of ADRBK1, G-protein alpha (q): GTP
- G-protein alpha (q):GRK5 is a complex of GRK5, G-protein alpha (q): GTP
- G-protein alpha (q):PI3K alpha is a complex of G-protein alpha (q): GTP, PI3K alpha
- PLC beta:G alpha (q) is a complex of PLC-beta, G-protein alpha (q): GTP
- PLC beta:G alpha (q) activates or gives rise to (+) IP3

Genes (2): GRK2, GRK5

Pathway: G alpha (q) signalling events